Tgfa (MGI:MGI:98724)
GO-CAM causal activity model. Organism: Mus musculus.

Annotated activities:
- Tgfa has epidermal growth factor receptor binding [sequence orthology: GO_REF:0000008]
- Tgfa acts causally upstream of or within positive regulation of cell population proliferation [direct assay: PMID 8702723]
- Tgfa acts causally upstream of or within epidermal growth factor receptor signaling pathway [sequence orthology: GO_REF:0000008]
- Tgfa acts causally upstream of or within angiogenesis [direct assay: PMID 14998491]
- Tgfa acts causally upstream of or within mammary gland alveolus development (results in development of mammary gland alveolus) [genetic interaction: PMID 10331984]
- Tgfa acts causally upstream of or within positive regulation of peptidyl-tyrosine phosphorylation [direct assay: PMID 8702723]
- Tgfa has protein binding; input Bgn [physical interaction: PMID 15572151]